EC 1.18.6.1: nitrogenase (BRENDA) (part 3 of 8)
Reaction: 8 reduced ferredoxin + 8 H+ + N2 + 16 ATP + 16 H2O = 8 oxidized ferredoxin + H2 + 2 NH3 + 16 ADP + 16 phosphate

Substrates and products:
- FeVco is extracted intact, carrying with it the characteristic capacity to reduce C2H2 to C2H6 and, perhaps even more importantly, the ability to reduce N2 to NH3; Azotobacter chroococcum, Azotobacter chroococcum YM68A [Fay 2010]
- a variant enzym containing P-clusters which consist of paired [Fe4S4]-like clusters, can catalyze ATP-independent substrate reduction in the presence of a strong reductant, europium (II) diethylenetriaminepentaacetate [Eu(II)-DTPA]. The variant P*-cluster is not only capable of catalyzing the two-electron reduction of proton, acetylene, ethylene, and hydrazine, but also capable of reducing cyanide, carbon monoxide, and carbon dioxide to alkanes and alkenes; Azotobacter vinelandii, Azotobacter vinelandii DJ1143 [Lee 2012]
- catalytic role of the molybdenum-iron protein, with P-cluster, and the Fe protein; Azotobacter vinelandii [Igarashi 2003]
- data support a deficit-spending model of electron transfer where the first event is electron tranfer from the P-cluster to FeMo-cofactor and the second, backfill, event is fast electron tranfer from the Fe protein [4Fe-4S] cluster to the oxidized P-cluster. The first electron transfer is conformationally gated, whereas the second is not; Azotobacter vinelandii, Azotobacter vinelandii DJ995 [Danyal 2011]
- draft mechanism for N2 reduction by nitrogenase. Diazene binds to the one-electron reduced intermediate with the release of H2, and enters the N2 pathway as the final form of the four-electron reduced state. In contrast, N2H4 instead binds to one-electron reduced intermediate, as is proposed for another two-electron substrate, C2H2, and joins the N2 pathway at a stage corresponding to the seven-electron reduced intermediate in the N2 reduction scheme; Azotobacter vinelandii, Azotobacter vinelandii DJ1260 [Lukoyanov 2012]
- nitrite and hydroxylamine as nitrogenase substrates. The proposed NO2- reduction intermediate hydroxylamine (NH2OH) is a nitrogenase substrate, reduction intermediates can be trapped, cf. EC 1.7.2.2; Azotobacter vinelandii [Shaw 2014]
- substrate reduction specific activities of the recombinant chimeric NifDK/NifBco protein compared to those of wild-type NifDK, effect of molybdenum and homocitrate addition, overview. In contrast to the NifDK protein containing FeMo-cofactor at the active site, NifB-co-containing NifDK is unable to reduce N2 into NH3; Klebsiella pneumoniae, Klebsiella pneumoniae UN1217 [Soboh 2010]
- substrate specificity of wild-type and mutant enzymes, reduction reactions using acetylene, propyne, 1-butyne, 2-butyne, propargyl alcohol, 2-butyne-1-ol, and 2-butyne-1,4-diol as substrates, overview; Azotobacter vinelandii, Azotobacter vinelandii DJ995 [Dos Santos 2007]
- substrates bind and are reduced at a single 4Fe-4S face of the FeMo-cofactor. When alpha70Val is substituted by alpha70Ile, access of substrates to Fe6 of this face is effectively blocked; Azotobacter vinelandii [Sarma 2010]
- the enzyme performs acetylene reduction; Methanococcus maripaludis [Dodsworth 2007]
- using buffer 3-(N-morpholino)propanesulfonic acid, which has a very small temperature coefficient, temperature-dependent elctron transfer rate constants are observed, with nonlinear Arrhenius plots and with electron transfers gated across the temperature range by a conformational change that involves the binding of numerous water molecules, consistent with an unchanging electron transfer mechanism. There is no solvent kinetic isotope effect throughout the temperature range studied, consistent with an unchanging mechanismn. The nonlinear Arrhenius plots are explained by the change in heat capacity caused by the binding of water molecules in an invariant gating electron transfer mechanism. The observations contradict the idea of a change in electron transfer mechanism with cooling; Azotobacter vinelandii, Azotobacter vinelandii DJ995 [Mayweather 2012]
- (VO4)3- + ? -> (VO2)+ + ? (reduction of vanadium(V) by reduced Fe-protein of enzyme to vanadium(IV), which then probably binds to the nucleotide binding site in place of the Mg2+ which is normally present. The oxidized Fe-protein is unable to reduce vanadate); Azotobacter vinelandii [Fisher 2006]
- 2 reduced ferredoxin + 2 H+ + acetylene + 2 ATP + 2 H2O -> 2 oxidized ferredoxin + ethylene + 2 ADP + 2 phosphate; Rhodobacter capsulatus, Klebsiella pneumoniae, Clostridium pasteurianum, Azotobacter vinelandii, Rhodospirillum rubrum, Allochromatium vinosum, Escherichia coli, Bradyrhizobium japonicum, Paenibacillus polymyxa, Rhizobium sp., Desulfovibrio desulfuricans, Bradyrhizobium lupini, Anabaena cylindrica, Azotobacter chroococcum, Leptolyngbya boryana, Gloeocapsa sp., Corynebacterium flavescens, Ornithopus sativus, Escherichia coli C-M 74, Corynebacterium flavescens 301, Cyanobacterium sp., Xanthobacter autotrophicus, Chromatium sp., Rhodobacter capsulatus B10S [Vignais 1985, Eady 1974, Mortenson 1979, Houchins 1984, Burns 1972, Shah 1986, Bulen 1972, Berndt 1978, Emerich 1978, Zumft 1975, Schneider 1997, Siemann 2002, Rasche 1997, Fisher 2000, Bursey 1998, Kim 1994, Johnson 1996, Blanchard 1996]
- 2 reduced ferredoxin + 2 H+ + acetylene + 2 ATP + 2 H2O -> 2 oxidized ferredoxin + ethylene + 2 ADP + 2 phosphate (active site for acetylene reduction interacts not directly with N2 reduction); Azotobacter vinelandii [Christiansen 2000]
- 2 reduced ferredoxin + 2 H+ + acetylene + 2 ATP + 2 H2O -> 2 oxidized ferredoxin + ethylene + 2 ADP + 2 phosphate (anaerobic atmosphere; product: reduction cycle continues until complete reduction of the substrate to ethane); Azotobacter vinelandii [Kim 1995]
- 2 reduced ferredoxin + 2 H+ + acetylene + 2 ATP + 2 H2O -> 2 oxidized ferredoxin + ethylene + 2 ADP + 2 phosphate (ferredoxin is the main but not the essential electron donor for nitrogenase); Azoarcus sp., Azoarcus sp. BH72 [Oetjen 2009]
- 3,3-difluorocyclopropene + dithionite -> propene + 2-fluoropropene + ? (product: major products providing evidence for reductive C-F bond cleavage. Synthesis of propene requires 6 e-/6 H+ and of 2-fluoropropene requires 4 e-/4 H+. In both products, C=C bond cleavage rather than C-C bond cleavage is involved. No selectivity is observed in formation of cis and trans isomers of 1,3-d2-2-fluoropropene, whereas cis-1,3-d2-propene is the predominant 1,3-d2-propene product, indicating that one of the bound reduction intermediates on the pathway to propene is constrained geometrically. Reduction requires both N2ase proteins MoFe and Fe protein, ATP, and an exogenous reductant such as dithionite. A reduction mechanism, consistent with hydride transfer as a key step, is discussed); Azotobacter vinelandii, Azotobacter vinelandii OP [Ni 2013]
- 6 reduced flavodoxin + N2 + 6 H2O + 6 ATP -> 6 oxidized flavodoxin + 2 NH3 + 6 H+ + 6 ADP + 6 phosphate; Rhodobacter capsulatus, Klebsiella pneumoniae, Clostridium pasteurianum, Azotobacter vinelandii, Rhodospirillum rubrum, Allochromatium vinosum [Vignais 1985, Pau 1989a]
- 6 reduced flavodoxin + N2 + 6 H2O + 6 ATP -> 6 oxidized flavodoxin + 2 NH3 + 6 H+ + 6 ADP + 6 phosphate (intermediate is a flavodoxin hydroquinone); Azotobacter vinelandii [Duyvis 1998]
- 8 reduced ferredoxin + 8 H+ + N2 + 16 ATP + 16 H2O -> 8 oxidized ferredoxin + H2 + 2 NH3 + 16 ADP + 16 phosphate; Cereibacter sphaeroides, Klebsiella pneumoniae, Clostridium pasteurianum, Azotobacter vinelandii, Paenibacillus polymyxa, Rhodospirillum rubrum, Chromatium sp., Rhizobium sp., Rhizobium leguminosarum, Rhodopseudomonas sp., Desulfovibrio sp., Anabaena sp., Anabaena cylindrica, Frankia sp., Leptolyngbya boryana, Azotobacter sp., Chlorobium sp., Gloeothece sp., Rhizobium sp. ORS 571, Cyanobacterium sp. [Haaker 1987, Houchins 1984, Blanchard 1996, Kim 1995]
- 8 reduced ferredoxin + 8 H+ + N2 + 16 ATP + 16 H2O -> 8 oxidized ferredoxin + H2 + 2 NH3 + 16 ADP + 16 phosphate (1-propyne, 1-butyne and allene are reduced to the corresponding alkenes); Azotobacter vinelandii [Burns 1972]
- 8 reduced ferredoxin + 8 H+ + N2 + 16 ATP + 16 H2O -> 8 oxidized ferredoxin + H2 + 2 NH3 + 16 ADP + 16 phosphate (Fe protein and MoFe protein are assumed to associate and dissociate to transfer a single electron to the substrates, termed Fe protein cycle, driven by MgATP hydrolysis, with the dissociation of the Fe protein-MoFe protein complex being the rate limiting step of the cycle); Azotobacter vinelandii [Duyvis 1998]
- 8 reduced ferredoxin + 8 H+ + N2 + 16 ATP + 16 H2O -> 8 oxidized ferredoxin + H2 + 2 NH3 + 16 ADP + 16 phosphate (MgATP-dependent); Azotobacter vinelandii, Clostridium pasteurianum, Azotobacter chroococcum [Duyvis 1994, Bursey 1998, Kim 1994]
- 8 reduced ferredoxin + 8 H+ + N2 + 16 ATP + 16 H2O -> 8 oxidized ferredoxin + H2 + 2 NH3 + 16 ADP + 16 phosphate (slow enzyme); Azotobacter vinelandii [Duyvis 1998]
- acetylene + ? -> ethylene + ?; Rhodobacter capsulatus, Azotobacter vinelandii, Gluconacetobacter diazotrophicus, Gluconacetobacter diazotrophicus PAL 5, Herbaspirillum seropedicae, Klebsiella pneumoniae, Klebsiella pneumoniae M5a1, Bradyrhizobium japonicum [Siemann 2003, Seefeldt 2004, Tejera 2004, Igarashi 2003, Klassen 2003, Cui 2003, Barney 2004, Karr 2003]
- acetylene + dithionite + H+ + ATP + H2O -> ethylene + ?; Azotobacter vinelandii [Yang 2014]
- C2H2 + ? -> ?; Azotobacter vinelandii, Azotobacter vinelandii DJ1310 [Benton 2003]
- C2H2 + ? -> H2 + ?; Gluconacetobacter diazotrophicus [Fisher 2005]
- CN- + europium(II) diethylenetriaminepentaacetate + H+ -> ? (product: cofactor-deficient enzyme catalyzes formation of methane, ethane, ethene, propane, propene, butene, butane, pentene, pentane); Azotobacter vinelandii, Azotobacter vinelandii DJ1143 [Lee 2012]
- CO + dithionite + H+ -> CH4 + C2H6 + C2H4 + C3H6 + C3H8 + ? (no substrate for wild-type; product: MoFe subunit mutants V70A and V70G will catalyze the reduction and coupling of CO to form methane, ethane, ethylene, propene, and propane. The rates and ratios of hydrocarbon production from CO can be adjusted by changing the flux of electrons through nitrogenase, by substitution of other amino acids located near the FeMo-cofactor, or by changing the partial pressure of CO. Increasing the partial pressure of CO shifts the product ratio in favor of the longer chain alkanes and alkenes); Azotobacter vinelandii, Azotobacter vinelandii DJ1260 [Yang 2011]
- CO + europium(II) diethylenetriaminepentaacetate + H+ -> ? (product: cofactor-deficient enzyme catalyzes formation of methane, ethane, ethene, propane, propene); Azotobacter vinelandii, Azotobacter vinelandii DJ1143 [Lee 2012]
- CS2 + ? -> H2S + ? (slow turnover); Azotobacter vinelandii [Igarashi 2003]
- cyanamide + ? -> ?; Azotobacter vinelandii [Igarashi 2003]
- cyanide + ? -> ?; Azotobacter vinelandii [Igarashi 2003]
- cyanide + ? -> ? (cyanide favors the molydenum for binding); Klebsiella pneumoniae, Klebsiella pneumoniae M5a1 [Cui 2003]
- cyclopropene + ? -> ?; Klebsiella pneumoniae, Klebsiella pneumoniae M5a1 [Cui 2003]
- diazene + ? -> ? (modified nitrogenase variant V70A/H195Q under turnover conditions using diazene, methyldiazene, or hydrazine as substrate traps a common S = 1/2 intermediate. Such samples also contain a common intermediate with FeMo-co in an integer-spin state having a ground-state non-Kramers doublet. This species, designated H, has NH2 bound to FeMo-co and corresponds to the penultimate intermediate of N2 hydrogenation, the state formed after the accumulation of seven electrons/protons and the release of the first NH3, the S = 1/2 species corresponds to the final intermediate in N2 reduction, the state formed after accumulation of eight electrons/protons, with NH3 still bound to FeMo-co prior to release and regeneration of resting-state FeMo-co); Azotobacter vinelandii, Azotobacter vinelandii DJ1260 [Lukoyanov 2012]
- dithionite + H+ + acetylene + ATP -> ?; Nitrospirillum amazonense, Nitrospirillum amazonense Y1 [Song 1985]
- dithionite + H+ + N2 + ATP + CO2 -> CO + CH4 + C2H6 + C3H6 + C3H8 + C4H8 + C4H10 + ?; Azotobacter vinelandii [Sickerman 2017]
- dithionite + H+ + N2 + ATP -> ? (SO2- being the actual nitrogenase reductant, reaction kinetics); Azotobacter vinelandii [Johnson 1996]
- dithionite + H+ + N2 + ATP -> ? (in vitro substrate); Azotobacter vinelandii, Klebsiella pneumoniae, Anabaena cylindrica, Clostridium pasteurianum, Azotobacter vinelandii OP [Duyvis 1998, Kavanagh 1992, Pau 1989a, Morningstar 1987, Shah 1986, Hallenbeck 1979, Zumft 1975, Duyvis 1994, Erickson 1999, Johnson 1996]
- ethylene + ? -> ?; Rhodobacter capsulatus, Klebsiella pneumoniae, Klebsiella pneumoniae M5a1 [Siemann 2003, Cui 2003]
- flavodoxin hydroquinone + H+ + N2 + ATP + H2O -> ?; Azotobacter vinelandii [Duyvis 1998]
- hydrazine + ? -> ?; Azotobacter vinelandii, Azotobacter vinelandii DJ1260 [Lukoyanov 2012]
- hydrazine + ? -> ? (high activity with the Val70 mutant enzyme, poor substrate for the wild-type enzyme); Azotobacter vinelandii [Barney 2004]
- methyl isocyanide + ? -> ?; Azotobacter vinelandii, Klebsiella pneumoniae [Igarashi 2003, Cui 2003]
- methyldiazene + ? -> ?; Azotobacter vinelandii, Azotobacter vinelandii DJ1260 [Lukoyanov 2012]
- N2 + 8 e- + 16 ATP + 8 H+ -> 2 NH3 + H2 + 16 ADP + 16 phosphate; Azotobacter vinelandii [Curatti 2007]
- N2 + 8 e- + 16 ATP + 8 H+ -> 2 NH3 + H2 + 16 ADP + 16 phosphate (relaxation of the nitrogenase H+/H+ intermediate during step-annealing); Azotobacter vinelandii [Curatti 2007]
- N2 + 8 e- + 8 H+ + 16 ATP => 2 NH3 + H2 + 16 ADP + 16 phosphate (cofactor binding structure analysis, Fe protein-MoFe protein complex structure in the presence of ATP analogue AMPPCP, overview); Azotobacter vinelandii [Roth 2010]
- N2H4 + ? -> ?; Azotobacter vinelandii [Igarashi 2003]
- N2O + ? -> ?; Azotobacter vinelandii, Klebsiella pneumoniae [Igarashi 2003, Cui 2003]
- N3- + ? -> ?; Azotobacter vinelandii, Klebsiella pneumoniae [Igarashi 2003, Cui 2003]
- nitrite + 7 H+ + 12 ATP -> NH3 + 2 H2O + 12 ADP + 12 phosphate (overall reaction); Azotobacter vinelandii [Shaw 2014]
- propargyl alcohol + ? -> ? (wild-type enzyme and V70A mutant MoFe protein-containing enzyme); Azotobacter vinelandii, Azotobacter vinelandii DJ1310 [Benton 2003]
- reduced ferredoxin + H+ + ATP -> oxidized ferredoxin + H2 + ADP + phosphate; Azotobacter vinelandii [Dilworth 1998, Johnson 1996, Kim 1995]
- reduced ferredoxin + H+ + ATP -> oxidized ferredoxin + H2 + ADP + phosphate (H2-producing activity is much higher in the iron-only enzyme form than in the molybdenum containing form and is less inhibited by competitive substrates); Rhodobacter capsulatus, Rhodobacter capsulatus B10S [Schneider 1997]
- reduced ferredoxin + H+ + ATP -> oxidized ferredoxin + H2 + ADP + phosphate (in absence of other acceptors); Escherichia coli, Bradyrhizobium japonicum, Klebsiella pneumoniae, Clostridium pasteurianum, Azotobacter vinelandii, Paenibacillus polymyxa, Rhodospirillum rubrum, Rhizobium sp., Desulfovibrio desulfuricans, Allochromatium vinosum, Bradyrhizobium lupini, Anabaena cylindrica, Azotobacter chroococcum, Leptolyngbya boryana, Gloeocapsa sp., Corynebacterium flavescens, Ornithopus sativus, Escherichia coli C-M 74, Corynebacterium flavescens 301 [Eady 1974, Mortenson 1979, Bulen 1972]
- reduced ferredoxin + H+ + CH3NC + ATP -> oxidized ferredoxin + CH4 + C2H4 + C3H6 + C3H8 + CH3NH2 + ADP + phosphate; Klebsiella pneumoniae, Clostridium pasteurianum, Azotobacter vinelandii, Paenibacillus polymyxa, Rhodospirillum rubrum, Rhizobium sp., Azotobacter chroococcum, Chromatium sp. [Eady 1974, Burns 1972, Bulen 1972, Zumft 1975]
- reduced ferredoxin + H+ + CN- + ATP -> oxidized ferredoxin + CH4 + NH3 + ADP + phosphate; Klebsiella pneumoniae, Clostridium pasteurianum, Azotobacter vinelandii, Paenibacillus polymyxa, Azotobacter chroococcum, Chromatium sp., Rhizobium sp. [Mortenson 1979, Zumft 1975, Rasche 1997, Fisher 2000, Kim 1994]
- reduced ferredoxin + H+ + N2 + ATP + H2O => oxidized ferredoxin + H2 + NH3 + ADP + phosphate; Gluconacetobacter diazotrophicus, Gluconacetobacter diazotrophicus PAL 5, Bradyrhizobium japonicum [Tejera 2004, Karr 2003]
- reduced ferredoxin + H+ + N2 + ATP + H2O => oxidized ferredoxin + H2 + NH3 + ADP + phosphate (in absence of N2 or other substrates, the electron flow is directed towards proton reduction); Azotobacter vinelandii [Seefeldt 2004]
- reduced ferredoxin + H+ + N2 + ATP + H2O => oxidized ferredoxin + H2 + NH3 + ADP + phosphate (turnover cycle scheme, MgATP is required for activity, mechanism of MgATP hydrolysis and electron transfer with an important role of switch I and II within the Fe protein); Azotobacter vinelandii [Igarashi 2003]
- reduced ferredoxin + H+ + N2O + ATP -> oxidized ferredoxin + H2O + N2 + ADP + phosphate; Klebsiella pneumoniae, Clostridium pasteurianum, Azotobacter vinelandii, Paenibacillus polymyxa, Azotobacter chroococcum [Mortenson 1979]
- reduced ferredoxin + H+ + N3- + ATP -> oxidized ferredoxin + NH3 + N2 + ADP + phosphate; Klebsiella pneumoniae, Clostridium pasteurianum, Azotobacter vinelandii, Paenibacillus polymyxa, Azotobacter chroococcum, Chromatium sp., Rhizobium sp. [Mortenson 1979, Burns 1972, Bulen 1972, Zumft 1975, Rasche 1997, Kim 1994]
- reduced ferredoxin + H+ + N3- + ATP -> oxidized ferredoxin + NH3 + N2 + ADP + phosphate (mutant H195Q shows only about 7.5% activity compared to wild-type); Azotobacter vinelandii [Dilworth 1998]
- reduced ferredoxin + H+ + SCN- + ATP -> oxidized ferredoxin + H2S + HCN + ADP + phosphate; Azotobacter vinelandii [Rasche 1997]
- Ti4+ + H+ + N2 + ATP -> ? (in vitro substrate); Clostridium pasteurianum, Azotobacter vinelandii, Azotobacter vinelandii OP [Erickson 1999]

Cofactors:
- NifEN is a partially defective homologue of the MoFe protein, catalytic properties, overview. Components of the electron transfer chains in nitrogenase and its homologue, overview; Azotobacter vinelandii [Hu 2010]
- structure models of Fe protein, MoFe protein, and MoFe-cofactor, and their metal centers, e.g. the [4Fe-4S] cluster based on crystallographic data, substrate binding and electron transfer; Clostridium pasteurianum, Azotobacter vinelandii, Azotobacter chroococcum [Kim 1994]
- structure of MoFe-cofactor; Azotobacter vinelandii [Kim 1995]
- the cofactors of the Mo- and V-nitrogenases, i.e. FeMoco and FeVco, are homologous metalccenters with distinct catalytic properties, differences in electronic properties and structural topology, overview; Azotobacter chroococcum [Fay 2010]
- the nitrogenase isozyme is a two-component enzyme consisting of the Fe and MoFe proteins; Paenibacillus polymyxa [Liu 2019]
- [4Fe-4S]-center (NifB and NifEN are two essential elements immediately adjacent to each other along the biosynthetic pathway of FeMoco. The 8Fe-precursor is present in the NifEN entity of a synthetic NifEN-B fusion protein, and additional [Fe4S4]-type cluster species are present in the NifB entity of NifEN-B. The cluster species in NifEN-B consist of both SAM-motif- and non-SAM-motif-bound [Fe4S4]-type clusters. The non-SAM-motif [Fe4S4]-cluster is a NifB-bound intermediate of FeMoco assembly, which could be converted to the 8Fe-precursor in a SAM-dependent mechanism); Azotobacter vinelandii [Wiig 2011]
- ATP; Azotobacter vinelandii, Gluconacetobacter diazotrophicus, Herbaspirillum seropedicae, Klebsiella pneumoniae, Bradyrhizobium japonicum, Methanococcus maripaludis, Azoarcus sp., Clostridium pasteurianum, Paenibacillus polymyxa [Seefeldt 2004, Tejera 2004, Klassen 2003, Cui 2003, Karr 2003, Dodsworth 2007, Petersen 2008b, Dos Santos 2007, Curatti 2007, Oetjen 2009, Soboh 2010, Roth 2010, Lee 2010, Shaw 2014, Spatzal 2015, Scott 2014, Morrison 2017, Rebelein 2017, Liu 2019]
- ATP (2 MgATP binding sites on the iron protein, binding changes the redox status of the [4Fe4S] cluster of the iron protein, mechanism, overview); Azotobacter vinelandii [Igarashi 2003]
- ATP (dependent on); Azotobacter vinelandii [Sickerman 2017]
- ATP (the FeS cluster exhibits very little change upon MgATP binding); Klebsiella pneumoniae [Petersen 2008a]
- ATP the Fe protein is a homodimer containing a single [4Fe-4S] cluster and functions as an ATP-dependent electron donor to the MoFe protein; Anabaena sp. [Masukawa 2010]
- FeMo cofactor; Methanococcus maripaludis, Azotobacter vinelandii [Dodsworth 2007, Dance 2017, Spatzal 2014]
- FeMo cofactor (MoFe7S9-homocitrate); Clostridium pasteurianum, Azotobacter vinelandii [Hu 2014]
- FeMo cofactor (NifEN plays an essential role in the biosynthesis of the nitrogenase iron-molybdenum, FeMo, cofactor. It is an alpha2beta2 tetramer that is homologous to the catalytic MoFe protein, NifDK, component of nitrogenase. NifEN serves as a scaffold for the conversion of an iron-only precursor to a matured form of the M cluster before delivering the latter to its target location within NifDK, NifEN crystal structure analysis, overview); Azotobacter vinelandii [Kaiser 2011]
- FeMo cofactor (active site located, ability of the multimetallic catalytic FeMo cofactor cluster to accumulate multiple [e-/H+]); Azotobacter vinelandii [Shaw 2014]
- FeMo cofactor (binding structure and mechanism, overview); Azotobacter vinelandii [Roth 2010]
- FeMo cofactor (i.e. FeMoco cofactor, in the Mo-nitrogenase); Azotobacter chroococcum [Fay 2010]
- FeMo cofactor (structure, overview, a complex metallo-organic species called FeMo-cofactor provides the site of substrate reduction within the MoFe protein); Azotobacter vinelandii [Dos Santos 2007]
- FeMo cofactor bound at the active site, the MoFe protein, encoded by nifD and nifK. It is an alpha2beta2 heterotetramer with each nifD-encoded alpha subunit coordinating the FeMo cofactor that binds and reduces substrate, while alpha plus the nifK-encoded beta subunits coordinate the [8Fe-7S] P-cluster; Anabaena sp. [Masukawa 2010]
- FeMo protein (FeMo-co is composed of 7Fe, 9S, Mo, R-homocitrate, and one unidentified light atom, in vitro synthesis of the iron-molybdenum cofactor of nitrogenase from iron, sulfur, molybdenum, and homocitrate using purified Nif proteins, Several nif genes are essential for FeMo-co synthesis in vivo, e.g., nifB, nifU, nifS, nifH, nifN, nifE, and nifV, modeling, overview); Azotobacter vinelandii [Curatti 2007]
- FeMo protein (a complex metallo-organic species called FeMo-cofactor provides the site of substrate reduction within the MoFe protein, Fe6 within FeMo-cofactor provides the unique site for alkyne substrate binding and has van der Waals contact with the side chains of alpha-Val70l and alpha-Gln191, overview); Azotobacter vinelandii [Dos Santos 2007]
- Ferredoxin; Azotobacter vinelandii, Gluconacetobacter diazotrophicus, Herbaspirillum seropedicae, Klebsiella pneumoniae, Bradyrhizobium japonicum [Benton 2003, Seefeldt 2004, Tejera 2004, Igarashi 2003, Klassen 2003, Cui 2003, Barney 2004, Karr 2003, Shaw 2014]
- iron cofactor the Fe protein is a homodimer containing a single [4Fe-4S] cluster and functions as an ATP-dependent electron donor to the MoFe protein; Anabaena sp. [Masukawa 2010]

References:
[Haaker 1987] Haaker, H.; Klugkist, J. The bioenergetics of electron transport to nitrogenase (1987), FEMS Microbiol. Rev., 46, 57-71.
[Duyvis 1998] Duyvis, M.G.; Wassink, H.; Haaker, H. Nitrogenase of Azotobacter vinelandii: kinetic analysis of the Fe protein redox cycle (1998), Biochemistry, 37, 17345-17354.
[Kavanagh 1992] Kavanagh, E.P.; Hill, S. Oxygen inhibition of nitrogenase activity in Klebsiella pneumoniae (1992), J. Gen. Microbiol., 139, 1307-1314.
[Vignais 1985] Vignais, P.M.; Colbeau, A.; Willison, J.C.; Jouanneau, Y. Hydrogenase, nitrogenase, and hydrogen metabolism in the photosynthetic bacteria (1985), Adv. Microb. Physiol., 26, 155-234.
[Eady 1974] Eady, R.R.; Postgate, J.R. Nitrogenase (1974), Nature, 249, 805-810.
[Mortenson 1979] Mortenson, L.E.; Thorneley, R.N.F. Structure and function of nitrogenase (1979), Annu. Rev. Biochem., 48, 387-418.
[Houchins 1984] Houchins, J.P. The physiology and biochemistry of hydrogen metabolism in cyanobacteria (1984), Biochim. Biophys. Acta, 768, 227-255.
[Pau 1989a] Pau, R.N. Nitrogenases without molybdenum (1989), Trends Biochem. Sci., 14, 183-186.
[Burns 1972] Burns, R.C.; Hardy, R.W.F. Purification of nitrogenase and crystallization of its Mo-Fe protein (1972), Methods Enzymol., 24, 480-496.
[Morningstar 1987] Morningstar, J.E.; Johnson, M.K.; Case, E.E.; Hales, B.J. Characterization of the metal clusters in the nitrogenase molybdenum-iron and vanadium-iron proteins of Azotobacter vinelandii using magnetic circular dichroism spectroscopy (1987), Biochemistry, 26, 1795-1800.
[Shah 1986] Shah, V.K. Isolation and characterization of nitrogenase from Klebsiella pneumoniae (1986), Methods Enzymol., 118, 511-519.
[Bulen 1972] Bulen, W.A.; LeComte, J.R. Nitrogenase complex and its components (1972), Methods Enzymol., 24B, 456-470.
[Song 1985] Song, S.D.; Hartmann, A.; Burris, R.H. Purification and properties of the nitrogenase of Azospirillum amazonense (1985), J. Bacteriol., 164, 1271-1277.
[Berndt 1978] Berndt, H.; Lowe, D.J.; Yates, M.G. The nitrogen-fixing system of Corynebacterium autotrophicum. Purification and properties of the nitrogenase components and two ferredoxins (1978), Eur. J. Biochem., 86, 133-142.
[Emerich 1978] Emerich, D.W.; Burris, R.H. Nitrogenase from Bacillus polymyxa. Purification and properties of the component proteins (1978), Biochim. Biophys. Acta, 536, 172-183.
[Hallenbeck 1979] Hallenbeck, P.C.; Kostel, P.J.; Benemann, J.R. Purification and properties of nitrogenase from the cyanobacterium, Anabaena cylindrica (1979), Eur. J. Biochem., 98, 275-284.
[Zumft 1975] Zumft, W.G.; Mortenson, L.E. The nitrogen-fixing complex of bacteria (1975), Biochim. Biophys. Acta, 416, 1-52.
[Duyvis 1994] Duyvis, M.G.; Wassink, H.; Haaker, H. Pre-steady-state MgATP-dependent proton production and electron transfer by nitrogenase from Azotobacter vinelandii (1994), Eur. J. Biochem., 225, 881-890.
[Schneider 1997] Schneider, K.; Gollan, U.; Drottboom, M.; Selsemeier-Voigt, S.; Muller, A. Comparative biochemical characterization of the iron-only nitrogenase and the molybdenum nitrogenase from Rhodobacter capsulatus (1997), Eur. J. Biochem., 244, 789-800.
[Siemann 2002] Siemann, S.; Schneider, K.; Drottboom, M.; Muller, A. The Fe-only nitrogenase and the Mo nitrogenase from Rhodobacter capsulatus: a comparative study on the redox properties of the metal clusters present in the dinitrogenase components (2002), Eur. J. Biochem., 269, 1650-1661.
[Rasche 1997] Rasche, M.E.; Seefeldt, L.C.; Biochemistry 36, 8574-8585 (1997) Reduction of thiocyanate, cyanate, and carbon disulfide by nitrogenase: kinetic characterization and EPR spectroscopic analysis
[Erickson 1999] Erickson, J.A.; Nyborg, A.C.; Johnson, J.L.; Truscott, S.M.; Gunn, A.; Nordmeyer, F.R.; Watt, G.D. Enhanced efficiency of ATP hydrolysis during nitrogenase catalysis utilizing reductants That form the all-ferrous redox state of the Fe protein (1999), Biochemistry, 38, 14279-14285.
[Fisher 2000] Fisher, K.; Dilworth, M.J.; Kim, C.H.; Newton, W.E. Azotobacter vinelandii nitrogenases with substitutions in the FeMo-cofactor environment of the MoFe protein: effects of acetylene or ethylene on interactions with H+, HCN, and CN- (2000), Biochemistry, 39, 10855-10865.
[Bursey 1998] Bursey, E.H.; Burgess, B.K. Characterization of a variant iron protein of nitrogenase that is impaired in its ability to adopt the MgATP-induced conformational change (1998), J. Biol. Chem., 273, 16927-16934.
[Christiansen 2000] Christiansen, J.; Cash, V.L.; Seefeldt, L.C.; Dean, D.R. Isolation and characterization of an acetylene-resistant nitrogenase (2000), J. Biol. Chem., 275, 11459-11464.
[Dilworth 1998] Dilworth, M.J.; Fisher, K.; Kim, C.H.; Newton, W.E. Effects on substrate reduction of substitution of histidine-195 by glutamine in the alpha-subunit of the MoFe protein of Azotobacter vinelandii nitrogenase (1998), Biochemistry, 37, 17495-17505.
[Kim 1994] Kim, J.; Rees, D.C. Nitrogenase and biological nitrogen fixation (1994), Biochemistry, 33, 389-397.
[Johnson 1996] Johnson, J.L.; Tolley, A.M.; Erickson, J.A.; Watt, G.D. Steady-state kinetic studies of dithionite utilization, component protein interaction, and the formation of an oxidized iron protein intermediate during Azotobacter vinelandii nitrogenase catalysis (1996), Biochemistry, 35, 11336-11342.
[Blanchard 1996] Blanchard, C.Z.; Hales, B.J. Isolation of two forms of the nitrogenase VFe protein from Azotobacter vinelandii (1996), Biochemistry, 35, 472-478.
[Kim 1995] Kim, C.H.; Newton, W.E.; Dean, D.R. Role of the MoFe protein alpha-subunit histidine-195 residue in FeMo-cofactor binding and nitrogenase catalysis (1995), Biochemistry, 34, 2798-2808.
[Siemann 2003] Siemann, S.; Schneider, K.; Oley, M.; Muller, A. Characterization of a tungsten-substituted nitrogenase isolated from Rhodobacter capsulatus (2003), Biochemistry, 42, 3846-3857.
[Benton 2003] Benton, P.M.; Laryukhin, M.; Mayer, S.M.; Hoffman, B.M.; Dean, D.R.; Seefeldt, L.C. Localization of a substrate binding site on the FeMo-cofactor in nitrogenase: trapping propargyl alcohol with an alpha-70-substituted MoFe protein (2003), Biochemistry, 42, 9102-9109.
[Seefeldt 2004] Seefeldt, L.C.; Dance, I.G.; Dean, D.R. Substrate interactions with nitrogenase: Fe versus Mo (2004), Biochemistry, 43, 1401-1409.
[Tejera 2004] Tejera, N.A.; Ortega, E.; Rodes, R.; Lluch, C. Influence of carbon and nitrogen sources on growth, nitrogenase activity, and carbon metabolism of Gluconacetobacter diazotrophicus (2004), Can. J. Microbiol., 50, 745-750.
[Igarashi 2003] Igarashi, R.Y.; Seefeldt, L.C. Nitrogen fixation: the mechanism of the Mo-dependent nitrogenase (2003), Crit. Rev. Biochem. Mol. Biol., 38, 351-384.
[Klassen 2003] Klassen, G.; de Oliveira Pedrosa, F.; de Souza, E.M.; Yates, M.G.; Rigo, L.U. Nitrogenase activity of Herbaspirillum seropedicae grown under low iron levels requires the products of nifXorf1 genes (2003), FEMS Microbiol. Lett., 224, 255-259.
[Cui 2003] Cui, Z.; Dunford, A.J.; Durrant, M.C.; Henderson, R.A.; Smith, B.E. Binding sites of nitrogenase: kinetic and theoretical studies of cyanide binding to extracted FeMo-cofactor derivatives (2003), Inorg. Chem., 42, 6252-6264.
[Barney 2004] Barney, B.M.; Igarashi, R.Y.; Dos Santos, P.C.; Dean, D.R.; Seefeldt, L.C. Substrate interaction at an iron-sulfur face of the FeMo-cofactor during nitrogenase catalysis (2004), J. Biol. Chem., 279, 53621-53624.
[Karr 2003] Karr, D.B.; Oehrle, N.W.; Emerich, D.W. Recovery of nitrogenase from aerobically isolated soybean nodule bacteroids (2003), Plant Soil, 257, 27-33.
[Fisher 2005] Fisher, K.; Newton, W.E. Nitrogenase proteins from Gluconacetobacter diazotrophicus, a sugarcane-colonizing bacterium (2005), Biochim. Biophys. Acta, 1750, 154-165.
[Fisher 2006] Fisher, K.; Lowe, D.J.; Petersen, J. Vanadium (V) is reduced by the 'as isolated' nitrogenase Fe-protein at neutral pH (2006), Chem. Commun. (Camb. ), 2006, 2807-2809.
[Dodsworth 2007] Dodsworth, J.A.; Leigh, J.A. NIFI1,2 inhibits nitrogenase by competing with Fe protein for binding to the MoFe protein (2007), Biochem. Biophys. Res. Commun., 364, 378-382.
[Petersen 2008a] Petersen, J.; Fisher, K.; Lowe, D.J. Structural basis for VO2+ inhibition of nitrogenase activity (A): 31P and 23Na interactions with the metal at the nucleotide binding site of the nitrogenase Fe protein identified by ENDOR spectroscopy (2008), J. Biol. Inorg. Chem., 13, 623-635.
[Petersen 2008b] Petersen, J.; Mitchell, C.J.; Fisher, K.; Lowe, D.J. Structural basis for VO(2+)-inhibition of nitrogenase activity: (B) pH-sensitive inner-sphere rearrangements in the 1H-environment of the metal coordination site of the nitrogenase Fe-protein identified by ENDOR spectroscopy (2008), J. Biol. Inorg. Chem., 13, 637-650.
[Dos Santos 2007] Dos Santos, P.C.; Mayer, S.M.; Barney, B.M.; Seefeldt, L.C.; Dean, D.R. Alkyne substrate interaction within the nitrogenase MoFe protein (2007), J. Inorg. Biochem., 101, 1642-1648.
[Curatti 2007] Curatti, L.; Hernandez, J.A.; Igarashi, R.Y.; Soboh, B.; Zhao, D.; Rubio, L.M. In vitro synthesis of the iron-molybdenum cofactor of nitrogenase from iron, sulfur, molybdenum, and homocitrate using purified proteins (2007), Proc. Natl. Acad. Sci. USA, 104, 17626-17631.
[Oetjen 2009] Oetjen, J.; Reinhold-Hurek, B. Characterization of the DraT/DraG system for posttranslational regulation of nitrogenase in the endophytic betaproteobacterium Azoarcus sp. strain BH72 (2009), J. Bacteriol., 191, 3726-3735.
[Masukawa 2010] Masukawa, H.; Inoue, K.; Sakurai, H.; Wolk, C.P.; Hausinger, R.P. Site-directed mutagenesis of the Anabaena sp. strain PCC 7120 nitrogenase active site to increase photobiological hydrogen production (2010), Appl. Environ. Microbiol., 76, 6741-6750.
[Hu 2010] Hu, Y.; Fay, A.W.; Lee, C.C.; Wiig, J.A.; Ribbe, M.W. Dual functions of NifEN: insights into the evolution and mechanism of nitrogenase (2010), Dalton Trans., 39, 2964-2971.
[Soboh 2010] Soboh, B.; Boyd, E.S.; Zhao, D.; Peters, J.W.; Rubio, L.M. Substrate specificity and evolutionary implications of a NifDK enzyme carrying NifB-co at its active site (2010), FEBS Lett., 584, 1487-1492.
[Fay 2010] Fay, A.W.; Blank, M.A.; Lee, C.C.; Hu, Y.; Hodgson, K.O.; Hedman, B.; Ribbe, M.W. Characterization of isolated nitrogenase FeVco (2010), J. Am. Chem. Soc., 132, 12612-12618.
[Roth 2010] Roth, L.E.; Nguyen, J.C.; Tezcan, F.A. ATP- and iron-protein-independent activation of nitrogenase catalysis by light (2010), J. Am. Chem. Soc., 132, 13672-13674.
[Sarma 2010] Sarma, R.; Barney, B.; Keable, S.; Dean, D.; Seefeldt, L.; Peters, J. Insights into substrate binding at FeMo-cofactor in nitrogenase from the structure of an alpha70Ile MoFe protein variant (2010), J. Inorg. Biochem., 104, 385-389.
[Lee 2010] Lee, C.C.; Hu, Y.; Ribbe, M.W. Vanadium nitrogenase reduces CO (2010), Science, 329, 642.
[Kaiser 2011] Kaiser, J.T.; Hu, Y.; Wiig, J.A.; Rees, D.C.; Ribbe, M.W. Structure of precursor-bound NifEN: a nitrogenase FeMo cofactor maturase/insertase (2011), Science, 331, 91-94.
[Danyal 2011] Danyal, K.; Dean, D.R.; Hoffman, B.M.; Seefeldt, L.C. Electron transfer within nitrogenase: evidence for a deficit-spending mechanism (2011), Biochemistry, 50, 9255-9263.
[Mayweather 2012] Mayweather, D.; Danyal, K.; Dean, D.R.; Seefeldt, L.C.; Hoffman, B.M. Temperature invariance of the nitrogenase electron transfer mechanism (2012), Biochemistry, 51, 8391-8398.
[Ni 2013] Ni, F.; Lee, C.C.; Hwang, C.S.; Hu, Y.; Ribbe, M.W.; McKenna, C.E. Reduction of fluorinated cyclopropene by nitrogenase (2013), J. Am. Chem. Soc., 135, 10346-10352.
[Yang 2011] Yang, Z.Y.; Dean, D.R.; Seefeldt, L.C. Molybdenum nitrogenase catalyzes the reduction and coupling of CO to form hydrocarbons (2011), J. Biol. Chem., 286, 19417-19421.
[Wiig 2011] Wiig, J.A.; Hu, Y.; Ribbe, M.W. NifEN-B complex of Azotobacter vinelandii is fully functional in nitrogenase FeMo cofactor assembly (2011), Proc. Natl. Acad. Sci. USA, 108, 8623-8627.
[Lukoyanov 2012] Lukoyanov, D.; Yang, Z.Y.; Barney, B.M.; Dean, D.R.; Seefeldt, L.C.; Hoffman, B.M. Unification of reaction pathway and kinetic scheme for N2 reduction catalyzed by nitrogenase (2012), Proc. Natl. Acad. Sci. USA, 109, 5583-5587.
[Lee 2012] Lee, C.C.; Hu, Y.; Ribbe, M.W. ATP-independent substrate reduction by nitrogenase P-cluster variant (2012), Proc. Natl. Acad. Sci. USA, 109, 6922-6926.
[Shaw 2014] Shaw, S.; Lukoyanov, D.; Danyal, K.; Dean, D.R.; Hoffman, B.M.; Seefeldt, L.C. Nitrite and hydroxylamine as nitrogenase substrates mechanistic implications for the pathway of N2 reduction (2014), J. Am. Chem. Soc., 136, 12776-12783 .
[Yang 2014] Yang, K.Y.; Haynes, C.A.; Spatzal, T.; Rees, D.C.; Howard, J.B. Turnover-dependent inactivation of the nitrogenase MoFe-protein at high pH (2014), Biochemistry, 53, 333-343 .
[Sickerman 2017] Sickerman, N.S.; Hu, Y.; Ribbe, M.W. Activation of CO2 by vanadium nitrogenase (2017), Chem. Asian J., 12, 1985-1996 .
[Spatzal 2015] Spatzal, T.; Perez, K.A.; Howard, J.B.; Rees, D.C. Catalysis-dependent selenium incorporation and migration in the nitrogenase active site iron-molybdenum cofactor (2015), eLife, 4, e11620 .
[Scott 2014] Scott, A.D.; Pelmenschikov, V.; Guo, Y.; Yan, L.; Wang, H.; George, S.J.; Dapper, C.H.; Newton, W.E.; Yoda, Y.; Tanaka, Y.; Cramer, S.P. Structural characterization of CO-inhibited Mo-nitrogenase by combined application of nuclear resonance vibrational spectroscopy, extended X-ray absorption fine structure, and density functional theory new insights into the effects of CO binding and the (2014), J. Am. Chem. Soc., 136, 15942-15954 .
[Morrison 2017] Morrison, C.N.; Spatzal, T.; Rees, D.C. Reversible protonated resting state of the nitrogenase active site (2017), J. Am. Chem. Soc., 139, 10856-10862 .
[Hu 2014] Hu, Y.; Ribbe, M.W. A journey into the active center of nitrogenase (2014), J. Biol. Inorg. Chem., 19, 731-736 .
[Dance 2017] Dance, I. New insights into the reaction capabilities of His195 adjacent to the active site of nitrogenase (2017), J. Inorg. Biochem., 169, 32-43 .
[Rebelein 2017] Rebelein, J.G.; Stiebritz, M.T.; Lee, C.C.; Hu, Y. Activation and reduction of carbon dioxide by nitrogenase iron proteins (2017), Nat. Chem. Biol., 13, 147-149 .
[Spatzal 2014] Spatzal, T.; Perez, K.A.; Einsle, O.; Howard, J.B.; Rees, D.C. Ligand binding to the FeMo-cofactor structures of CO-bound and reactivated nitrogenase (2014), Science, 345, 1620-1623 .
[Liu 2019] Liu, X.; Zhao, X.; Li, X.; Chen, S. Suppression of hesA mutation on nitrogenase activity in Paenibacillus polymyxa WLY78 with the addition of high levels of molybdate or cystine (2019), PeerJ, 7, e6294.